Long-chain-fatty-acid--CoA ligase 1 (FAA1, YOR317W, UniProt P30624); also called Fatty acid activator 1, Long-chain acyl-CoA synthetase 1

Organism: Saccharomyces cerevisiae S288C
EC: 6.2.1.3
General function: Involved in catalytic activity
Specific function: Esterification, concomitant with transport, of exogenous long-chain fatty acids into metabolically active CoA thioesters for subsequent degradation or incorporation into phospholipids. It may supplement intracellular myristoyl-CoA pools from exogenous myristate. Preferentially acts on C12:0-C16:0 fatty acids with myristic and pentadecanic acid (C15:0) having the highest activities

Pathways:
Biosynthesis of unsaturated fatty acids (PW002403); Fatty acid metabolism (PW002460); Biosynthesis of unsaturated fatty acids (ec01040); Fatty acid metabolism (ec00071)

Reactions:
Palmitic acid + Adenosine triphosphate + Coenzyme A => Adenosine monophosphate + Pyrophosphate + Palmityl-CoA
Adenosine triphosphate + Coenzyme A + Palmitic acid <=> Adenosine monophosphate + Pyrophosphate + Palmityl-CoA
Adenosine triphosphate + Coenzyme A + palmitoleic acid <=> Adenosine monophosphate + Pyrophosphate + hexadec-2-enoyl-CoA
stearic acid + Adenosine triphosphate + Coenzyme A <=> Adenosine monophosphate + Pyrophosphate + stearoyl-CoA
Adenosine triphosphate + Coenzyme A + Oleic acid <=> Adenosine monophosphate + Pyrophosphate + oleoyl-CoA
Adenosine triphosphate + Linoleic acid + Coenzyme A <=> Adenosine monophosphate + Pyrophosphate

Metabolites:
Coenzyme A; Palmitic acid; Adenosine monophosphate; Adenosine triphosphate; 4-Phospho-L-aspartic acid; Pyrophosphate; Palmityl-CoA; hexadec-2-enoyl-CoA; palmitoyl-CoA; myristoyl-CoA; stearoyl-CoA; oleoyl-CoA; myristic acid; Myristoleic acid; palmitoleic acid; stearic acid; Linoleic acid

Gene Ontology:
Function: catalytic activity
Process: metabolic process

References:
PMID 1572893, PMID 8896266, PMID 9169874, PMID 8206942, PMID 14562106, PMID 18407956